A compound

Properties:
Formula: C3H4N2
Exact mass: 68.0374
Mol weight: 68.08

Reactions:
Acetyl-CoA + this compound <=> CoA + N-Acetylimidazole (R03621, EC 2.3.1.2)

The compound described above: Imidazole
KEGG compound C01589
Also called: Glyoxaline; 1,3-Diazole

Cross-references:
CAS: 288-32-4
PubChem: 4744
ChEBI: 16069
PDB-CCD: IMD[PDBj]
NIKKAJI: J2.566F
